Ortholog: kinesin family member 12
KEGG ortholog K10399
Symbol: KIF12

Pathways
Motor proteins (map04814)

Diseases
Progressive familial intrahepatic cholestasis (H00624)

Functional classification
KEGG Orthology (KO) > Brite Hierarchies > Protein families: signaling and cellular processes > Cytoskeleton proteins
Cytoskeleton proteins > Eukaryotic cytoskeleton proteins > Microtubules > Tubulin-binding proteins > Kinesins

Genes in model organisms
Homo sapiens (human): KIF12
Mus musculus (house mouse): Kif12
Rattus norvegicus (rat): Kif12

Cross-references
GO: 0003777

References
Mrug M et al. Kinesin family member 12 is a candidate polycystic kidney disease modifier in the cpk mouse. J Am Soc Nephrol 16:905-16 (2005) doi:10.1681/ASN.2004121083
Gong Y et al. HNF-1beta regulates transcription of the PKD modifier gene Kif12. J Am Soc Nephrol 20:41-7 (2009) doi:10.1681/ASN.2008020238
